Infection dynamics in HIV-specific CD4 T cells: Does a CD4 T cell boost benefit the host or the virus? (CellML model, repository ModelEngineering/ExplorerSB)

Publication: PMID 17379260

This CellML model is known to run in both PCEnv and COR to recreate the published results. The units have been checked and they are consistent. The published paper contains four different mathematical models. This particular CellML model represents the second model - which includes a description of the infectious spread of the virus amongst CD4+ T cells.
ABSTRACT: Recent experimental data have shown that HIV-specific CD4 T cells provide a very important target for HIV replication. We use mathematical models to explore the effect of specific CD4 T cell infection on the dynamics of virus spread and immune responses. Infected CD4 T cells can provide antigen for their own stimulation. We show that such autocatalytic cell division can significantly enhance virus spread, and can also provide an additional reservoir for virus persistence during anti-viral drug therapy. In addition, the initial number of HIV-specific CD4 T cells is an important determinant of acute infection dynamics. A high initial number of HIV-specific CD4 T cells can lead to a sudden and fast drop of the population of HIV-specific CD4 T cells which results quickly in their extinction. On the other hand, a low initial number of HIV-specific CD4 T cells can lead to a prolonged persistence of HIV-specific CD4 T cell help at higher levels. The model suggests that boosting the population of HIV-specific CD4 T cells can increase the amount of virus-induced immune impairment, lead to less efficient anti-viral effector responses, and thus speed up disease progression, especially if effector responses such as CTL have not been sufficiently boosted at the same time.
The original paper reference is cited below:
Infection dynamics in HIV-specific CD4 T cells: Does a CD4 T cell boost benefit the host or the virus?, Dominik Wodarz and Dean H. Hamer, 2007, Mathematical Biosciences PubMed ID: 17379260

Component x
  values: x = 0.1
  d(x)/dtime = r * x * v * (1 - (x + y) / k) - (d * x + beta * x * v)
Component y
  values: y = 0
  d(y)/dtime = beta * x * v + r * y * v * (1 - (x + y) / k) - a * y
Component v
  values: v = 1
  d(v)/dtime = eta * y - u * v
Component model_parameters
  values: r = 1 first order rate constant, k = 10, d = 0.1 first order rate constant, beta = 0.2 first order rate constant, a = 0.2 first order rate constant, eta = 1 first order rate constant, u = 0.5 first order rate constant